Reaction: 1,2-Diacyl-sn-glycerol(20:5(5Z,8Z,11Z,14Z,17Z)/20:5(5Z,8Z,11Z,14Z,17Z)) + Phosphatidylethanolamine(18:2(9Z,12Z)/20:4(5Z,8Z,11Z,14Z)) = 1-18:2(9Z,12Z)-2-lysophosphatidylethanolamine + Triacylglycerol (20:5(5Z,8Z,11Z,14Z,17Z)/20:5(5Z,8Z,11Z,14Z,17Z)/20:4(5Z,8Z,11Z,14Z))
Not balanced or not checked.
Compounds:
- 1,2-Diacyl-sn-glycerol(20:5(5Z,8Z,11Z,14Z,17Z)/20:5(5Z,8Z,11Z,14Z,17Z)) (MNXM1091561; biggM:12dgr205n3)
- Phosphatidylethanolamine(18:2(9Z,12Z)/20:4(5Z,8Z,11Z,14Z)) (MNXM1093895; biggM:pe182n6204n6)
- 1-18:2(9Z,12Z)-2-lysophosphatidylethanolamine (MNXM1091656; biggM:1agpe182)
- Triacylglycerol (20:5(5Z,8Z,11Z,14Z,17Z)/20:5(5Z,8Z,11Z,14Z,17Z)/20:4(5Z,8Z,11Z,14Z)) (MNXM1094231; biggM:tag205n3205n3204n6)

The same reaction in each source database:
- BiGG: 1-18:2(9Z,12Z)-2-lysophosphatidylethanolamine + Triacylglycerol (20:5(5Z,8Z,11Z,14Z,17Z)/20:5(5Z,8Z,11Z,14Z,17Z)/20:4(5Z,8Z,11Z,14Z)) = 1,2-Diacyl-sn-glycerol(20:5(5Z,8Z,11Z,14Z,17Z)/20:5(5Z,8Z,11Z,14Z,17Z)) + Phosphatidylethanolamine(18:2(9Z,12Z)/20:4(5Z,8Z,11Z,14Z))

Names: Phospholipid: diacylglycerol acyltransferase (20:5(5Z,8Z,11Z,14Z,17Z)/20:5(5Z,8Z,11Z,14Z,17Z)/20:4(5Z,8Z,11Z,14Z))

Source identifiers: BiGG PLDAGAT_EPA_EPA_ARA_PE_13_c
MetaNetX MNXR161095
